MNXR198507: RE0566

Reaction: 3-oxoeicosanoyl-CoA + H(+) + NADPH = 3-hydroxyicosanoyl-CoA + NADP(+)
Mass and charge balanced.
Compounds:
- 3-oxoeicosanoyl-CoA (MNXM1104443; chebi:65115), C41H68N7O18P3S, charge -4, SMILES CCCCCCCCCCCCCCCCCC(=O)CC(=O)SCCNC(=O)CCNC(=O)[C@H](O)C(C)(C)COP(=O)([O-])OP(=O)([O-])OC[C@H]1O[C@@H](N2C=NC3=C2N=CN=C3N)[C@H](O)[C@@H]1OP(=O)([O-])[O-]
- H(+) (MNXM1; mnx:PROTON), H, charge 1, SMILES [H+]
- NADPH (MNXM738702; chebi:57783), C21H26N7O17P3, charge -4, SMILES NC(=O)C1=CN([C@@H]2O[C@H](COP(=O)([O-])OP(=O)([O-])OC[C@H]3O[C@@H](N4C=NC5=C4N=CN=C5N)[C@H](OP(=O)([O-])[O-])[C@@H]3O)[C@@H](O)[C@H]2O)C=CC1
- 3-hydroxyicosanoyl-CoA (MNXM1363908; chebi:71455), C41H70N7O18P3S, charge -4, SMILES CCCCCCCCCCCCCCCCCC(O)CC(=O)SCCNC(=O)CCNC(=O)[C@H](O)C(C)(C)COP(=O)([O-])OP(=O)([O-])OC[C@H]1O[C@@H](N2C=NC3=C2N=CN=C3N)[C@H](O)[C@@H]1OP(=O)([O-])[O-]
- NADP(+) (MNXM5; chebi:58349), C21H25N7O17P3, charge -3, SMILES NC(=O)C1=CC=C[N+]([C@@H]2O[C@H](COP(=O)([O-])OP(=O)([O-])OC[C@H]3O[C@@H](N4C=NC5=C4N=CN=C5N)[C@H](OP(=O)([O-])[O-])[C@@H]3O)[C@@H](O)[C@H]2O)=C1

The same reaction in each source database:
- BiGG RE0566C (RE0566): Nicotinamide adenine dinucleotide phosphate + 3-hydroxyeicosanoyl-CoA (4-) = H+ + Nicotinamide adenine dinucleotide phosphate - reduced + 3-oxoicosanoyl-CoA(4-)
- Rhea 35339: 3-hydroxyicosanoyl-CoA + NADP(+) = 3-oxoeicosanoyl-CoA + NADPH + H(+)
- VMH RE0566C: h + Nicotinamide adenine dinucleotide phosphate - reduced + 3-oxoeicosanoyl-CoA => Nicotinamide adenine dinucleotide phosphate + 3-hydroxyeicosanoyl-CoA
